tcdA protein, Clostridium difficile
Oryctolagus cuniculus, Comparative Toxicogenomics Database, MeSH C041348

Effects on cell and tissue processes:
- 4-bromophenacyl bromide inhibits the reaction [tcdA protein, Clostridium difficile results in increased inflammatory response], in Ileum (PMID 18381687)
- aristolochic acid I inhibits the reaction [tcdA protein, Clostridium difficile results in increased inflammatory response], in Ileum (PMID 18381687)
- erbstatin inhibits the reaction [tcdA protein, Clostridium difficile results in increased inflammatory response], in Ileum (PMID 18381687)
- Indomethacin inhibits the reaction [tcdA protein, Clostridium difficile results in increased inflammatory response], in Ileum (PMID 18381687)
- Quinacrine inhibits the reaction [tcdA protein, Clostridium difficile results in increased inflammatory response], in Ileum (PMID 18381687)
- tcdA protein, Clostridium difficile results in increased inflammatory response, in Ileum (PMID 18381687)
